Class: enzyme

Members:
branched chain amino acid transaminase 1: BCAT1 (branched chain amino acid transaminase 1)
branched chain amino acid transaminase 2: BCAT2 (branched chain amino acid transaminase 2)

Target family: Branched-chain-amino-acid transaminase